MNXR187097: reaction in the MetaNetX namespace

Reaction: ambiguine I + 2-oxoglutarate + H(+) + O2 + chloride = ambiguine E + CO2 + succinate + H2O
Mass and charge balanced.
Compounds:
- ambiguine I (MNXM1100573; seedM:cpd32939), C26H31N2O2, charge 1, SMILES C#[N+][C@@]12C3OC3C(C)(C)C3=C4C5=C(C=CC=C5N3)C(C)(C)[C@@H](CC[C@]1(C)C=C)[C@@]42O
- 2-oxoglutarate (MNXM1368744; chebi:16810), C5H4O5, charge -2, SMILES O=C([O-])CCC(=O)C(=O)[O-]
- H(+) (MNXM1; mnx:PROTON), H, charge 1, SMILES [H+]
- O2 (MNXM735438; chebi:15379), O2, charge 0, SMILES O=O
- chloride (MNXM735978; chebi:17996), Cl, charge -1, SMILES [Cl-]
- ambiguine E (MNXM1100856; seedM:cpd35192), C26H30ClN2O2, charge 1, SMILES C#[N+][C@@]12C3OC3C(C)(C)C3=C4C5=C(C=CC=C5N3)C(C)(C)[C@@H](C[C@@H](Cl)[C@]1(C)C=C)[C@@]42O
- CO2 (MNXM13; chebi:16526), CO2, charge 0, SMILES O=C=O
- succinate (MNXM25; chebi:30031), C4H4O4, charge -2, SMILES O=C([O-])CCC(=O)[O-]
- H2O (WATER; mnx:WATER), H2O, charge 0, SMILES [H]O[H]

The same reaction in each source database:
- ModelSEED rxn46830: O2 + 2-Oxoglutarate + H+ + Cl- + ambiguine I = H2O + CO2 + Succinate + ambiguine E
